EC 3.2.1.14: chitinase (BRENDA) (part 7 of 18)
Reaction: Random hydrolysis of N-acetyl-beta-D-glucosaminide (1->4)-beta-linkages in chitin and chitodextrins

Yano, S.; Rattanakit, N.; Honda, A.; Noda, Y.; Wakayama, M.; Plikomol, A.; Tachiki, T. Purification and characterization of chitinase A of Streptomyces cyaneus SP-27: an enzyme participates in protoplast formation from Schizophyllum commune mycelia (2008), Biosci. Biotechnol. Biochem., 72, 54-61.
Organisms: Streptomyces cyaneus, Streptomyces cyaneus SP-27
Natural substrates and products: chitin + H2O -> ? (colloidal chitin: 30% of the activity with ethylene glycol chitin, powdered chitin: 4.5% of the activity with ethylene glycol chitin) [Streptomyces cyaneus, Streptomyces cyaneus SP-27]; ethylene glycol chitin + H2O -> ? [Streptomyces cyaneus, Streptomyces cyaneus SP-27]; chitinase A is an endo-type enzyme. Chitinase A participates in protoplast formation from Schizophyllum commune mycelia. No activity with N,N'-diacetylchitobiose, N,N',N''-triacetylchitotriose and p-nitrophenyl-beta-D-N-acetylglucosaminide [Streptomyces cyaneus, Streptomyces cyaneus SP-27]; N,N',N'',N''',N''''-pentaacetylchitopentaose + H2O -> N,N'-diacetylchitobiose + N,N',N''-triacetylchitotriose [Streptomyces cyaneus, Streptomyces cyaneus SP-27]; N,N',N'',N'''-tetraacetylchitotetraose + H2O -> 2 N,N'-diacetylchitobiose [Streptomyces cyaneus, Streptomyces cyaneus SP-27]
Specific activity: 26.4 µmol/min/mg [Streptomyces cyaneus]
Source tissue: culture filtrate [Streptomyces cyaneus]
Subunits: monomer (1 * 29000, SDS-PAGE) [Streptomyces cyaneus]
Molecular weight: 27000 Da (gel filtration) [Streptomyces cyaneus]; 29000 Da (1 * 29000, SDS-PAGE) [Streptomyces cyaneus]
pH optimum: 7 [Streptomyces cyaneus]
pH stability: 5.5-8.5 (stable pH-range) [Streptomyces cyaneus]
Thermal stability: 60 °C (pH 6.5, 10 min, stable) [Streptomyces cyaneus]
Names used: chitinase A [Streptomyces cyaneus]

Pantoom, S.; Songsiriritthigul, C.; Suginta, W. The effects of the surface-exposed residues on the binding and hydrolytic activities of Vibrio carchariae chitinase A (2008), BMC Biochem., 9, 2.
Organisms: Vibrio harveyi
Substrates and products: chitin + H2O -> ? (low activity with crystallin chitin, high activity with colloidal chitin); chitohexaose + H2O -> ?; p-nitrophenyl-N,N'-diacetylchitobiose + H2O -> p-nitrophenol + N,N'-diacetylchitobiose
KM: 0.163 mM for chitohexaose (pH 5.5, 37°C, mutant enzyme W231F); 0.171 mM for chitohexaose (pH 5.5, 37°C, mutant enzyme S33A); 0.185 mM for chitohexaose (pH 5.5, 37°C, mutant enzyme W70A); 0.189 mM for chitohexaose (pH 5.5, 37°C, mutant enzyme W231A); 0.201 mM for chitohexaose (pH 5.5, 37°C, mutant enzyme Y245W); 0.21 mM for chitohexaose (pH 5.5, 37°C, mutant enzyme S33W); 0.218 mM for chitohexaose (pH 5.5, 37°C, wild-type enzyme)
kcat: 0.4 s-1 for chitin (pH 5.5, 37°C, colloidal chitin, mutant enzym W70A); 0.6 s-1 for chitin (pH 5.5, 37°C, colloidal chitin, mutant enzym W231A); 0.9 s-1 for chitin (pH 5.5, 37°C, colloidal chitin, mutant enzym S33A); 0.9 s-1 for chitin (pH 5.5, 37°C, colloidal chitin, mutant enzym W231F); 1.2 s-1 for chitin (pH 5.5, 37°C, colloidal chitin, wild-type enzyme); 1.4 s-1 for chitin (pH 5.5, 37°C, colloidal chitin, mutant enzym S33W); 1.7 s-1 for chitin (pH 5.5, 37°C, colloidal chitin, mutant enzym Y245W); 2.4 s-1 for chitohexaose (pH 5.5, 37°C, mutant enzyme W231F); 2.5 s-1 for chitohexaose (pH 5.5, 37°C, mutant enzyme W70A); 2.6 s-1 for chitohexaose (pH 5.5, 37°C, mutant enzyme S33A); 2.6 s-1 for chitohexaose (pH 5.5, 37°C, mutant enzyme W231A); 2.6 s-1 for chitohexaose (pH 5.5, 37°C, mutant enzyme Y245W); 2.8 s-1 for chitohexaose (pH 5.5, 37°C, mutant enzyme S33W); 2.9 s-1 for chitohexaose (pH 5.5, 37°C, wild-type enzyme)
Variants: S33W (strong increase in binding activity towards crystalline alpha-chitin and colloidal chitin. Mutation has no effect on specific hydrolyzing activity against p-nitrophenyl-N,N'-diacetylchitobiose, or the catalytic efficiency against chitohexaose); W231A (strong increase in binding activity towards crystalline alpha-chitin and colloidal chitin. Mutant displayed reduced hydrolytic activity. Mutation has no effect on specific hydrolyzing activity against p-nitrophenyl-N,N'-diacetylchitobiose, or the catalytic efficiency against chitohexaose); W70A (strong decrease in binding activity towards crystalline alpha-chitin and colloidal chitin. Mutant enzyme shows severe loss in hydrolytic activities. Mutation has no effect on specific hydrolyzing activity against p-nitrophenyl-N,N'-diacetylchitobiose, or the catalytic efficiency against chitohexaose); Y245W (strong decrease in binding activity towards crystalline alpha-chitin and colloidal chitin. Mutant displayes enhanced hydrolytic activity. Mutation has no effect on specific hydrolyzing activity against p-nitrophenyl-N,N'-diacetylchitobiose, or the catalytic efficiency against chitohexaose)
Cloning: expression of wild-type and mutant enzymes in Escherichia coli
Names used: chitinase A

Arora, N.K.; Kim, M.J.; Kang, S.C.; Maheshwari, D.K. Role of chitinase and beta-1,3-glucanase activities produced by a fluorescent pseudomonad and in vitro inhibition of Phytophthora capsici and Rhizoctonia solani (2007), Can. J. Microbiol., 53, 207-212.
Organisms: Pseudomonas sp., Pseudomonas sp. GRC3
Substrates and products: chitin + H2O -> N-acetyl-D-glucosamine + ? [Pseudomonas sp., Pseudomonas sp. GRC3]; chitinase and beta-1,3-glucanase are involved in inhibition of Rhizoctonia solani but not Phytophthora capsici [Pseudomonas sp., Pseudomonas sp. GRC3]
Source tissue: cell culture (maximal enzyme production at 37°C, pH 8. Maximal production at day 6 of culture) [Pseudomonas sp.]

Rogers, M.E.; Hajmova, M.; Joshi, M.B.; Sadlova, J.; Dwyer, D.M.; Volf, P.; Bates, P.A. Leishmania chitinase facilitates colonisation of sand fly vectors and enhances transmission to mice (2008), Cell. Microbiol., 10, 1363-1372.
Organisms: Leishmania mexicana
Natural substrates and products: Leishmania chitinase is a multifunctional virulence factor that benefits the parasite throughout its entire life cycle and assists its survival in Lutzomyia longipalpis. Specifically, this enzyme enables the parasites to colonize the anterior midgut of the sand fly more quickly, modify the sand fly stomodeal valve and affect its blood feeding, all of which combine to enhance transmission
Source tissue: amastigote

Huet, J.; Wyckmans, J.; Wintjens, R.; Boussard, P.; Raussens, V.; Vandenbussche, G.; Ruysschaert, J.M.; Azarkan, M.; Looze, Y. Structural characterization of two papaya chitinases, a family GH19 of glycosyl hydrolases (2006), Cell. Mol. Life Sci., 63, 3042-3054.
Organisms: Carica papaya
Substrates and products: chitin + H2O -> ?; chitosan + H2O -> ?
Source tissue: latex
Subunits: x * 26534, major chitinase, mass spectrometry; x * 26733, minor chitinase, mass spectrometry; structural characterization of the enzyme
Molecular weight: 26534 Da (x * 26534, major chitinase, mass spectrometry); 26733 Da (x * 26733, minor chitinase, mass spectrometry)

Hurtado-Guerrero, R.; van Aalten, D.M. Structure of Saccharomyces cerevisiae chitinase 1 and screening-based discovery of potent inhibitors (2007), Chem. Biol., 14, 589-599.
Organisms: Saccharomyces cerevisiae
Protein: CTS1 (P29029)
Substrates and products: 4-methylumbelliferyl-N,N',N''-triacetylchitotriose + H2O -> ?
Inhibitors (-): 8-chlorotheophylline; acetazolamide (competitive); allosamidin; kinetin (competitive)
Ki: 0.00061 mM for allosamidin (wild-type enzyme); 0.00066 mM for allosamidin (mutant enzyme A283S); 0.00146 mM for allosamidin (mutant enzyme F210W/A283S); 0.0032 mM for kinetin (wild-type enzyme); 0.021 mM for acetazolamide (wild-type enzyme); 0.071 mM for acetazolamide (mutant enzyme A283S); 0.128 mM for acetazolamide (mutant enzyme F210W/A283S); 0.6 mM for 8-chlorotheophylline (wild-type enzyme); 1.155 mM for 8-chlorotheophylline (mutant enzyme A283S); 1.192 mM for 8-chlorotheophilline (mutant enzyme F210W/A283S)
KM: 0.8 mM for 4-methylumbelliferyl-N,N',N''-triacetylchitotriose (mutant enzyme A283S); 1 mM for 4-methylumbelliferyl-N,N',N''-triacetylchitotriose (wild-type enzyme); 1.1 mM for 4-methylumbelliferyl-N,N',N''-triacetylchitotriose (mutant enzyme F210W/A283S)
kcat: 0.8 s-1 for 4-methylumbelliferyl-N,N',N''-triacetylchitotriose (mutant enzyme F210W/A283S); 1.3 s-1 for 4-methylumbelliferyl-N,N',N''-triacetylchitotriose (wild-type enzyme); 2.3 s-1 for 4-methylumbelliferyl-N,N',N''-triacetylchitotriose (mutant enzyme A283S)
Variants: A283S (Km-value for mutant enzyme for 4-methylumbelliferyl-N,N',N''-triacetylchitotriose is 0.8 mM versus 1 mM for wild-type enzyme and turnover number is 2.3 per sec versus 1.3 for wild-type enzyme. Inhibition by allosamidin, acetazolamide, and 8-chlorotheophylline are not significantly affected by the mutation, inhibition by kinetin is not detectable); F210W/A283S (similar Km (1.1 versus 1 mM for wild-type) and turnover number kcat (0.8 versus 1.3 for wild-type) as for the wild-type enzyme and the single A283S mutant. Inhibition by allosamidin, acetazolamide, and 8-chlorotheophylline is not significantly affected by the mutation, inhibition by kinetin is not detectable)
pH optimum: 2.6 (substrate: 4-methylumbelliferyl-N,N',N''-triacetylchitotriose)
pH range: 2-4 (pH 2: about 80% of maximal activity, pH 4.0: about 55% of maximal activity, substrate: 4-methylumbelliferyl-N,N',N''-triacetylchitotriose)
Crystal structure: crystallization of the native enzyme and the enzyme in complex with 8-chlorotheophylline, kinetin or acetazolamide, sitting drop method, 1.6 A resolution
Cloning: expression of the catalytic domain of ScCTS1 (comprising of amino acids 22 to 315) as a secreted N-terminally His-tagged fusion protein in Pichia pastoris
Names used: chitinase 1; CTS1

Molinari, L.M.; Pedroso, R.B.; Scoaris, D.d.; Ueda-Nakamura, T.; Nakamura, C.V.; Dias Filho, B.P. Identification and partial characterization of a chitinase from Nile tilapia, Oreochromis niloticus (2007), Comp. Biochem. Physiol. B, 146, 81-87.
Organisms: Oreochromis niloticus
Natural substrates and products: the enzyme may play a role in digestion and defense
Substrates and products: 4-methylumbelliferyl-N,N',N''-triacetylchitotriose + H2O -> ? (activity with 4-methylumbelliferyl-N,N'-diacetylchitobiose is higher than activity with 4-methylumbelliferyl-N,N',N''-triacetylchitotriose); 4-methylumbelliferyl-N,N'-diacetylchitobiose + H2O -> ? (activity with 4-methylumbelliferyl-N,N'-diacetylchitobiose is higher than activity with 4-methylumbelliferyl-N,N',N''-triacetylchitotriose)
Inhibitors (-): Ag2+ (1 mM, complete inhibition of hydrolysis of 4-methylumbelliferyl-N,N'-diacetylchitobiose and 4-methylumbelliferyl-N,N',N''-triacetylchitotriose); CaCl2 (1 mM, 27% inhibition of activity with 4-methylumbelliferyl-N,N',N''-triacetylchitotriose, no inhibition of activity with 4-methylumbelliferyl-(GlcNAc)2); EDTA (1 mM, complete inhibition of hydrolysis of 4-methylumbelliferyl-N,N',N''-triacetylchitotriose, 79% loss of activity with 4-methylumbelliferyl-(GlcNAc)2); Hg2+ (1 mM, complete inhibition of hydrolysis of 4-methylumbelliferyl-N,N'-diacetylchitobiose and 4-methylumbelliferyl-N,N',N''-triacetylchitotriose); Mg2+ (1 mM, complete inhibition of hydrolysis of 4-methylumbelliferyl-N,N',N''-triacetylchitotriose, 97% loss of activity with 4-methylumbelliferyl-(GlcNAc)2); Mn2+ (1 mM, complete inhibition of hydrolysis of 4-methylumbelliferyl-N,N'-diacetylchitobiose and 4-methylumbelliferyl-N,N',N''-triacetylchitotriose); NaCl (500 mM, 34% inhibition of activity with 4-methylumbelliferyl-N,N',N''-triacetylchitotriose, no inhibition of activity with 4-methylumbelliferyl-(GlcNAc)2); ZnSO4 (1 mM, 37% inhibition of activity with 4-methylumbelliferyl-(GlcNAc)2, no inhibition of activity with 4-methylumbelliferyl-N,N',N''-triacetylchitotriose)
Source tissue: blood serum; intestine; stomach
Subunits: monomer (1 * 75000, SDS-PAGE)
Molecular weight: 75000 Da (1 * 75000, SDS-PAGE)
pH optimum: 7 (substrate: 4-methylumbelliferyl-(GlcNAc)2); 9 (substrate: 4-methylumbelliferyl-N,N',N''-triacetylchitotriose)
Temperature optimum: 20 °C (substrate: 4-methylumbelliferyl-(GlcNAc)2); 50 °C (substrate: 4-methylumbelliferyl-N,N',N''-triacetylchitotriose)
Temperature range: 10-40 °C (10°C: 40% of maximal activity, 40°C: 80% of maximal activity, substrate: 4-methylumbelliferyl-(GlcNAc)2); 20-50 °C (20°C: 20% of maximal activity, 50°C: maximal activity, substrate: 4-methylumbelliferyl-N,N',N''-triacetylchitotriose)
pH stability: 5-8 (the enzyme loses its activity below pH 5.0 and above pH 8.0)
Storage: -20°C, stable

Mukherjee, G.; Sen, S.K. Purification, characterization, and antifungal activity of chitinase from Streptomyces venezuelae P10 (2006), Curr. Microbiol., 53, 265-269.
Organisms: Streptomyces venezuelae, Streptomyces venezuelae P10
Substrates and products: colloidal chitin + H2O -> GlcNAc + N,N'-diacetylchitobiose [Streptomyces venezuelae, Streptomyces venezuelae P10]
Localisation: extracellular [Streptomyces venezuelae]
Source tissue: culture medium (production of extracellular chitinase in a medium containing 0.6% colloidal chitin that is fermented for 96 hours at 30°C) [Streptomyces venezuelae]
Subunits: x * 66000, SDS-PAGE [Streptomyces venezuelae]
Molecular weight: 66000 Da (x * 66000, SDS-PAGE) [Streptomyces venezuelae]
pH optimum: 6-8 [Streptomyces venezuelae]
pH range: 5-9 (pH 5.0: about 65% of maximal activity, pH 9.0: about 65% of maximal activity) [Streptomyces venezuelae]
Temperature optimum: 35 °C [Streptomyces venezuelae]
Temperature range: 25-45 °C (25°C: about 75% of maximal activity, 45°C: about 70% of maximal activity) [Streptomyces venezuelae]

Chen, C.C.; Kumar, H.G.; Kumar, S.; Tzean, S.S.; Yeh, K.W. Molecular cloning, characterization, and expression of a chitinase from the entomopathogenic fungus Paecilomyces javanicus (2007), Curr. Microbiol., 55, 8-13.
Organisms: Cordyceps javanica
Protein: Q3YLC5
Substrates and products: ethylene glycol chitin + H2O -> ? (endochitinase activity)
Source tissue: mycelium (expression of the PjChi gene is constitutive at low level, but enhanced to high level when chitin is the substrate)
Names used: PjChi-1

Choo, Y.M.; Lee, K.S.; Kim, B.Y.; Kim, D.H.; Yoon, H.J.; Sohn, H.D.; Jin, B.R. A gut-specific chitinase from the mulberry longicorn beetle, Apriona germari (Coleoptera: Cerambycidae): cDNA cloning, gene structure, expression and enzymatic activity (2007), Eur. J. Entomol., 104, 173-180.
Organisms: Apriona germari
Source tissue: gut AgChi is expressed in three gut regions, indicating that the gut is the prime site for AgChi synthesis in Apriona germari larvae Apriona germari
Post-translational modification: glycoprotein three N-glycosylation sites. AgChi is N-glycosylated, but the carbohydrate moieties are not essential for chitinolytic activity
Subunits: x * 46000, SDS-PAGE
Molecular weight: 46000 x * 46000, SDS-PAGE
Cloning: AgChi cDNA is expressed as a 46000 Da polypeptide in baculovirus-infected insect Sf9 cells and the recombinant AgChi shows activity in a chitinase enzyme assay
Names used: AgChi

Hoell, I.A.; Dalhus, B.; Heggset, E.B.; Aspmo, S.I.; Eijsink, V.G. Crystal structure and enzymatic properties of a bacterial family 19 chitinase reveal differences from plant enzymes (2006), FEBS J., 273, 4889-4900.
Organisms: Streptomyces coelicolor, Streptomyces coelicolor A3(2)
Substrates and products: chitin + H2O -> ? (the enzyme is capable of degrading a colored colloidal chitin substrate (carboxymethyl-chitin-remazol-brilliant violet) and a small, presumably amorphous, subfraction of alpha-chitin and beta-chitin, but is not capable of degrading crystalline chitin completely) [Streptomyces coelicolor, Streptomyces coelicolor A3(2)]; the enzyme is not capable of releasing 4-methylumbelliferyl from artificial chitooligosaccharides [Streptomyces coelicolor, Streptomyces coelicolor A3(2)]
Cloning: overexpression of ChiG in Escherichia coli BL21Star (DE3) [Streptomyces coelicolor]
Names used: chitinase G [Streptomyces coelicolor]

Horn, S.J.; Sorbotten, A.; Synstad, B.; Sikorski, P.; Sorlie, M.; Varum, K.M.; Eijsink, V.G. Endo/exo mechanism and processivity of family 18 chitinases produced by Serratia marcescens (2006), FEBS J., 273, 491-503.
Organisms: Serratia marcescens
Protein: chiA (P07254), chiB (P11797), Q068W1
Substrates and products: chitin + H2O -> N,N'-diacetylchitobiose + ?; N,N',N'',N''',N'''',N'''''-hexaacetylchitohexaose + H2O -> N,N'-diacetylchitobiose + ? (ChiC shows rapid disappearance of the polymer and production of a continuum of odd- and even-numbered oligomers. ChiC is a nonprocessive endochitinase); N,N',N'',N''',N'''',N'''''-hexaacetylchitohexaose + H2O -> N,N'-diacetylchitobiose + ? (the polymer disappears very slowly, while the initially produced oligomers almost exclusively had even-numbered chain lengths in the 212 range. ChiA is a processive chitinase); N,N',N'',N''',N'''',N'''''-hexaacetylchitohexaose + H2O -> N,N'-diacetylchitobiose + ? (the polymer disappears very slowly, while the initially produced oligomers almost exclusively had even-numbered chain lengths in the 212 range. ChiB is a processive chitinase)
Names used: ChiA; ChiB; ChiC

Ubhayasekera, W.; Tang, C.M.; Ho, S.W.; Berglund, G.; Bergfors, T.; Chye, M.L.; Mowbray, S.L. Crystal structures of a family 19 chitinase from Brassica juncea show flexibility of binding cleft loops (2007), FEBS J., 274, 3695-3703.
Organisms: Brassica juncea
Crystal structure: sitting-drop vapor diffusion at room temperature. X-ray structures of the chitinase catalytic domain from wild-type (apo, as well as with chloride ions bound) and a E234A mutant enzyme, solved by molecular replacement and refined at 1.53, 1.8 and 1.7 A resolution, respectively

Bussink, A.P.; Vreede, J.; Aerts, J.M.; Boot, R.G. A single histidine residue modulates enzymatic activity in acidic mammalian chitinase (2008), FEBS Lett., 582, 931-935.
Organisms: Mus musculus
Substrates and products: 4-methylumbelliferyl-deoxychitobioside + H2O -> ?
Variants: H187N (considerable rigidity of secondary. Compact, highly stabilized structure of the (beta/alpha)8 barrel. Activity at low pH is nearly abolished, wheras the near-neutral activity is affected far less)
pH optimum: 2.2 (wild-type enzyme, substrate: 4-methylumbelliferyl-deoxychitobioside)
pH range: 1.3-3 (pH 1.3: 55% of maximal activity, pH 3: about 45% of maximal activity, substrate: 4-methylumbelliferyl-deoxychitobioside)
Names used: AMCase

Jacobson, R.L.; Studentsky, L.; Schlein, Y. Glycolytic and chitinolytic activities of Phlebotomus papatasi (Diptera: Psychodidae) from diverse ecological habitats (2007), Folia Parasitol., 54, 301-309.
Organisms: Phlebotomus papatasi
Protein: desert and oasis flies studied, male and female, Neot Hakikar (oasis), Jordan Valley spring (wet), Kfar Adumim starved (arid), Jordan Valley autumn (arid)
Substrates and products: 4-methylumbelliferyl-beta-D-N,N'-diacetylchitobioside + H2O -> 4-methylumbelliferone + N,N'-diacetylchitobiose (substrate concentration of 500 microM in citrate buffer); 4-nitrophenyl-beta-N,N'-diacetylchitobioside shows no measurable activity in whole fly homogenates, substrate concentration of 22 mM in acetate phospate buffer used
Inhibitors (-): allosamidin (relative inhibition of 18.1%, six concentrations from 1 to 10 microM tested); erythritol (relative inhibition of 18.1%, three concentrations of 10, 50, and 100 mM tested); N-acetylgalactosamine (76.2% relative inhibition, three concentrations of 10, 50, and 100 mM tested); N-acetylglucosamine (78.0% relative inhibition, three concentrations of 10, 50, and 100 mM tested)
Specific activity: assay described, activity measured in whole body homogenates of 10 to 15 male and female flies before and after sucrose meals, monitoring by spectroscopy, no measurable activity by using the substrate 4-nitrophenyl-beta-N,N'-diacetylchitobioside, chitinase activity without any induction by blood- or sugar-meals observed
Source tissue: whole body (whole fly homogenates)
pH optimum: 4.8 (assay at, pH-optimum of 4.83 estimated for)
Application: analysis (comparison of glycolytic and chitinolytic enzyme activities between desert and oasis flies of Phlebotomus papatasi to evaluate potential differences in susceptibility to infection with Leishmania major)
Names used: chitinase

Sasaki, C.; Varum, K.M.; Itoh, Y.; Tamoi, M.; Fukamizo, T. Rice chitinases: sugar recognition specificities of the individual subsites (2006), Glycobiology, 16, 1242-1250.
Organisms: Oryza sativa
Natural substrates and products: the class III enzyme OsChib1a might act toward an endogenous complex carbohydrate containing GlcNAc residue; the target of the class I enzyme OsChia1cDELTAChBD might be a consecutive GlcNAc sequence probably in the cell wall of fungal pathogen
Substrates and products: partially N-acetylated chitosan + H2O -> ? (for the class I enzyme OsChia1cDELTAChBD, the reducing end residue is preferentially acetylated, although the specificity is not absolute. The nearest neighbor to the acetylated reducing end residue is specifically acetylated. The nonreducing end residue produced by the class I enzyme is exclusively acetylated, although there is a low but significant preference for deacetylated units at the nearest neighbor to the nonreducing end. The three contiguous subsites (-2), (-1), and (+1) of the class I enzyme are specific to three consecutive GlcNAc residues of the substrate); partially N-acetylated chitosan + H2O -> ? (the reducing end residue of the enzymatic products obtained by the class III enzyme OsChib1a is exclusively acetylated, whereas both acetylated and deacetylated units are found at the nearest neighbor to the reducing end residue. Both acetylated and deacetylated units are also found at the nonreducing end residue and its nearest neighbor of the class III enzyme products. Only subsite (-1) among the contiguous subsites (-2) to (+2) of the class III enzyme is specific to an acetylated residue)
Cloning: the chitinase gene containing His-tag is expressed in Pichia pastoris
Names used: OsChia1cDELTAChBD; OsChib1a

Onaga, S.; Taira, T. A new type of plant chitinase containing LysM domains from a fern (Pteris ryukyuensis): roles of LysM domains in chitin binding and antifungal activity (2008), Glycobiology, 18, 414-423.
Organisms: Pteris ryukyuensis
Substrates and products: the LysM domains contribute significantly to the antifungal activity of PrChi-A through their binding activity to chitin in the cell wall of fungi
Source tissue: leaf
Variants: E247Q (no chitinase activity, no antifungal activity)
Names used: chitinase-A; PrChi-A

Tachu, B.; Pillai, S.; Lucius, R.; Pogonka, T. Essential role of chitinase in the development of the filarial nematode Acanthocheilonema viteae (2008), Infect. Immun., 76, 221-228.
Organisms: Acanthocheilonema viteae
Protein: A0MWE0, A0MWE1
Natural substrates and products: essential role of chitinase in the life cycle of Acanthocheilonema viteae
Names used: chitinase I; chitinase III

Genta, F.A.; Blanes, L.; Cristofoletti, P.T.; do Lago, C.L.; Terra, W.R.; Ferreira, C. Purification, characterization and molecular cloning of the major chitinase from Tenebrio molitor larval midgut (2006), Insect Biochem. Mol. Biol., 36, 789-800.
Organisms: Tenebrio molitor
Substrates and products: chitin + H2O -> ? (low activity with colloidal chitin); chitohexaose + H2O -> chitobiose + chitotriose; chitopentaose + H2O -> chitobiose + chitotriose (best substrate); chitotetraose + H2O -> 2 chitobiose; methylumbelliferyl-beta-N',N',N'-triacetyl-chitotrioside + H2O -> ?; methylumbelliferyl-beta-N',N'-diacetyl-chitobioside + H2O -> ?; methylumbelliferyl-beta-N'-acetylglucosamine + H2O -> ?; TmChi does not hydrolyze chitobiose, and chitotriose; N,N',N'',N''',N''''-pentaacetylchitopentaose + 4 H2O -> 5 N-acetyl-D-glucosamine
Inhibitors (-): chitobiose; chitotriose; methylumbelliferyl-beta-N',N',N'-triacetyl-chitotrioside; methylumbelliferyl-beta-N',N'-diacetyl-chitobioside; N-(3-dimethylaminopropyl)-N'-ethylcarbodiimide; N-bromosuccinimide; p-hydroxymercuribenzoate
Ki: 0.031 mM for methylumbelliferyl-beta-N',N'-diacetyl-chitobioside (pH 5.0, 30°C); 0.035 mM for methylumbelliferyl-beta-N',N',N'-triacetyl-chitotrioside (pH 5.0, 30°C); 0.04 mM for chitobiose (pH 5.0, 30°); 0.13 mM for chitotriose (pH 5.0, 30°)
KM: 0.014 mM for methylumbelliferyl-beta-N',N'-diacetyl-chitobioside (pH 5.0, 30°C); 0.023 mM for N,N',N'',N''',N''''-pentaacetylchitopentaose (pH 5.0, 30°C); 0.026 mM for methylumbelliferyl-beta-N',N',N'-triacetyl-chitotrioside (pH 5.0, 30°C); 0.05 mM for methylumbelliferyl-beta-N'-acetylglucosamine (pH 5.0, 30°C); 0.18 mM for chitohexaose (pH 5.0, 30°C); 0.98 mM for chitotetraose (pH 5.0, 30°C)
kcat: 300 s-1 for methylumbelliferyl-beta-N'-acetylglucosamine (pH 5.0, 30°C); 350 s-1 for methylumbelliferyl-beta-N',N'-diacetyl-chitobioside (pH 5.0, 30°C); 1500 s-1 for methylumbelliferyl-beta-N',N',N'-triacetyl-chitotrioside (pH 5.0, 30°C)
Specific activity: 11.9 µmol/min/mg
Source tissue: larva (midgut); midgut (larva)
Subunits: monomer (1 * 44000, SDS-PAGE)
Molecular weight: 40000 Da (gel filtration); 44000 Da (1 * 44000, SDS-PAGE)
pH optimum: 6.5
Stability: unstable in the presence of midgut proteinases
Names used: TmChi

Chen, Y.T.; Hsu, L.H.; Huang, I.P.; Tsai, T.C.; Lee, G.C.; Shaw, J.F. Gene cloning and characterization of a novel recombinant antifungal chitinase from papaya (Carica papaya) (2007), J. Agric. Food Chem., 55, 714-722.
Organisms: Carica papaya
Protein: L. cv. Tainong 2
Substrates and products: glycol chitin + H2O -> N,N'-diacetylchitobiose + GlcNAc (exochitinase activity that yields p-nitrophenyl beta-D-N',N'',N'''-triacetylchitotriose, and then when the p-nitrophenyl beta-D-N',N'',N'''-triacetylchitotriose is accumulated, the p-nitrophenyl beta-D-N',N'',N'''-triacetylchitotriose is further cleaved into N,N'-diacetylchitobiose and GlcNAc); recombinant CpCHI shows antibacterial activity in which 50% of Escherichia coli is inhibited by a 0.0025 mM concentration of the enzyme. Antifungal activity: the spore germination of Alternaria brassicicola can be completely inhibited by a 76 nM level of recombinant CpCHI
Inhibitors (-): Ag+ (10 mM, 16.3% loss of activity); Cu2+ (10 mM, 60% loss of activity); EDTA (10 mM, 6.7% loss of activity); Fe3+ (10 mM, 29.3% loss of activity); Hg2+ (10 mM, complete loss of activity); K+ (10 mM, 7.7% loss of activity); Mn2+ (10 mM, 64.7% loss of activity); Zn2+ (10 mM, 62.0% loss of activity)
Source tissue: fruit
Subunits: x * 26000, SDS-PAGE; x * 26200, calculated from sequence
Molecular weight: 26000 Da (x * 26000, SDS-PAGE); 26200 Da (x * 26200, calculated from sequence)
pH optimum: 5-9 (broad optimal pH-range)
pH range: 3-10 (pH 4: about 50% of maximal activity, pH 10: about 65% of maximal activity)
Temperature optimum: 30 °C (purified recombinant enzyme)
Temperature range: 10-70 °C (10°C: 85% of maximal activity, 70°C: about 60% or maximal activity)
pI: 6.32 (calculated from sequence)
pH stability: 3 (3 h, about 70% loss of activity); 4 (3 h, about 30% loss of activity); 5-9 (3 h, no loss of activity); 10 (3 h, about 35% loss of activity)
Thermal stability: 30 °C (3 weeks, 36% loss of activity); 37 °C (3 weeks, less than 50% loss of activity)
Storage: 30°C, 3 weeks, 36% loss of activity
Cloning: overexpressed in Escherichia coli
Names used: CpCHI

Akagi, K.; Watanabe, J.; Hara, M.; Kezuka, Y.; Chikaishi, E.; Yamaguchi, T.; Akutsu, H.; Nonaka, T.; Watanabe, T.; Ikegami, T. Identification of the substrate interaction region of the chitin-binding domain of Streptomyces griseus chitinase C (2006), J. Biochem., 139, 483-493.
Organisms: Streptomyces griseus, Streptomyces griseus HUT6037
Protein: HUT6037 [Streptomyces griseus, Streptomyces griseus HUT6037]
Substrates and products: hexa-N-acetyl-chitohexaose + H2O -> ? (identification of the substrate interaction region of the chitin-binding domain of chitinase C) [Streptomyces griseus, Streptomyces griseus HUT6037]
Names used: chitinase C [Streptomyces griseus]

Mizuno, R.; Fukamizo, T.; Sugiyama, S.; Nishizawa, Y.; Kezuka, Y.; Nonaka, T.; Suzuki, K.; Watanabe, T. Role of the loop structure of the catalytic domain in rice class I chitinase (2008), J. Biochem., 143, 487-495.
Organisms: Oryza sativa
Substrates and products: N,N',N'',N''',N'''',N'''''-hexaacetylchitohexaose + H2O -> N,N'-diacetylchitobiose + N,N',N'',N'''-tetraacetylchitotetraose (wild-type enzyme: the alpha/beta ratios of N,N'-diacetylchitobiose and N,N',N'',N'''-tetraacetylchitotetraose are 26.8 and 2.95, respectively); reduced N-acetylchitopentaose + H2O -> ?
KM: 0.33 mM for reduced N-acetylchitopentaose (wild-type enzyme); 0.69 mM for reduced N-acetylchitopentaose (mutant W159A); 0.72 mM for reduced N-acetylchitopentaose (DELTAloop II mutant)
kcat: 4.32 s-1 for reduced N-acetylchitopentaose (wild-type enzyme); 10.6 s-1 for reduced N-acetylchitopentaose (DELTAloop II mutant); 20.9 s-1 for reduced N-acetylchitopentaose (mutant W159A)
Specific activity: 191 µmol/min/mg (wild-type enzyme, substrate: colloidal chitin); 232 µmol/min/mg (wild-type enzyme, substrate: glycol chitin); 265 µmol/min/mg (DELTAloop II enzyme, substrate: colloidal chitin); 399 µmol/min/mg (mutant enzyme W159A, substrate: colloidal chitin); 479 µmol/min/mg (DELTAloop II enzyme, substrate: glycol chitin); 946 µmol/min/mg (mutant enzyme W159A, substrate: glycol chitin)
Variants: the loop II deletion and the W159A mutation increases hydrolytic activity toward N,N',N'',N''',N'''',N'''''-hexaacetylchitohexaose and toward polysaccharide substrates. Similar results are obtained for kcat/Km values determined for substrate reduced N-acetylchitopentaose. The two mutations shift the splitting positions in N,N',N'',N''',N'''',N'''''-hexaacetylchitohexaose to the reducing end side, but the shift is less intensive in the Trp mutant; W159A (mutation increases hydrolytic activity toward N,N',N'',N''',N'''',N'''''-hexaacetylchitohexaose and toward polysaccharide substrates. Similar results are obtained for kcat/Km value determined for substrate reduced N-acetylchitopentaose. The mutation shifts the splitting positions in N,N',N'',N''',N'''',N'''''-hexaacetylchitohexaose to the reducing end side)
Cloning: expression of wild-type OsChia1b and the two mutant chitinases, loop II-deletion mutant (OsChia1bDELTAloopII) and W159A mutant (OsChia1bW159A) in Escherichia coli
Names used: OsChia1b

Ohnuma, T.; Onaga, S.; Murata, K.; Taira, T.; Katoh, E. LysM domains from Pteris ryukyuensis chitinase-A: A stability study and characterization of the chitin-binding site (2008), J. Biol. Chem., 283, 5178-5187.
Organisms: Pteris ryukyuensis
Protein: prchiA (Q0WYK2)
Thermal stability: the PrChi-A LysM domains are very thermostable, which is probably conferred in large part by disulfides
Cloning: LysM domain expressed in Escherichia coli
Purification: recombinant LysM domain
Names used: chitinase A; PrChi-A

Rattanakit, N.; Yano, S.; Plikomol, A.; Wakayama, M.; Tachiki, T. Purification of Aspergillus sp. S1-13 chitinases and their role in saccharification of chitin in mash of solid-state culture with shellfish waste (2007), J. Biosci. Bioeng., 103, 535-541.
Organisms: Aspergillus sp., Aspergillus sp. S1-13
Protein: S1-13 [Aspergillus sp., Aspergillus sp. S1-13]
Substrates and products: colloidal chitin + H2O -> ? [Aspergillus sp., Aspergillus sp. S1-13]; ethylene glycol chitin + H2O -> ? (low activity) [Aspergillus sp., Aspergillus sp. S1-13]; lactic acid-treated crab shell + H2O -> ? (13% of the activity with colloidal chitin) [Aspergillus sp.]; lactic acid-treated crab shell + H2O -> ? (18% of the activity with colloidal chitin) [Aspergillus sp.]; endochitinase-1 is inert to N,N',N''-triacetylchitotriose, N,N'-diacetylchitobiose and p-nitrophenyl-GlcNAc [Aspergillus sp., Aspergillus sp. S1-13]; endochitinase-2 is not active towards ethylene glycol chitin, low activity towards N-acetylchitoologosaccharides, no hydrolysis og N,N'-diacetylchitobiose [Aspergillus sp., Aspergillus sp. S1-13]; N,N',N'',N''',N''''-pentaacetylchitopentaose + H2O -> N,N',N''-triacetylchitotriose + N,N'-diacetylchitobiose [Aspergillus sp.]; N,N',N'',N''',N''''-pentaacetylchitopentaose + H2O -> N,N'-diacetylchitobiose + GlcNAc [Aspergillus sp.]; N,N',N'',N'''-tetraacetylchitotetraose + H2O -> 2 N,N'-diacetylchitobiose [Aspergillus sp., Aspergillus sp. S1-13]; p-nitrophenyl beta-D-N',N'',N'''-triacetylchitotriose + H2O -> N,N'-diacetylchitobiose + GlcNAc [Aspergillus sp.]; powder chitin + H2O -> ? [Aspergillus sp.]
Inhibitors (-): p-nitrophenyl-GlcNAc (10 mM, 50% inhibition) [Aspergillus sp.]
Specific activity: 1.1 µmol/min/mg [Aspergillus sp.]; 8 µmol/min/mg [Aspergillus sp.]
Subunits: monomer (1 * 45000, endochitinase-1, SDS-PAGE) [Aspergillus sp.]; monomer (1 * 51000, endochitinase-2, SDS-PAGE) [Aspergillus sp.]
Molecular weight: 45000 Da (1 * 45000, endochitinase-1, SDS-PAGE) [Aspergillus sp.]; 51000 Da (1 * 51000, endochitinase-2, SDS-PAGE) [Aspergillus sp.]
pH optimum: 5-5.5 (endochitinase-1) [Aspergillus sp.]; 5-5.5 (endochitinase-2) [Aspergillus sp.]
Temperature optimum: 37 °C (endochitinase-1) [Aspergillus sp.]; 45 °C (endochitinase-2) [Aspergillus sp.]
pH stability: 4.5-6.5 (stable, endochitinase-1) [Aspergillus sp.]; 4.5-6.5 (stable, endochitinase-2) [Aspergillus sp.]
Thermal stability: 1-50 °C (pH 5.5, 10 min, endochitinase-1, stable) [Aspergillus sp.]; 1-50 °C (pH 5.5, 10 min, endochitinase-2, stable) [Aspergillus sp.]; 60 °C (pH 5.5, 10 min, endochitinase-1, 50% loss of activity) [Aspergillus sp.]; 70 °C (pH 5.5, 10 min, endochitinase-2, 40% loss of activity) [Aspergillus sp.]
Names used: endochitinase-1 [Aspergillus sp.]; endochitinase-2 [Aspergillus sp.]